Reaction: Maltodextrin = cyclomaltodextrin + H2O
Not balanced or not checked.
Compounds:
- Maltodextrin (MNXM727734; keggC:C01935), C18H32O16, charge 0, SMILES OC[C@H]1O[C@H](O[C@H]2[C@H](O)[C@@H](O)[C@@H](O[C@H]3[C@H](O)[C@@H](O)C(O)O[C@@H]3CO)O[C@@H]2CO)[C@H](O)[C@@H](O)[C@@H]1O
- cyclomaltodextrin (MNXM736939; chebi:17623), C24H40O20, charge 0, SMILES OC[C@H]1O[C@@H]2O[C@H]3[C@H](O)[C@@H](O)[C@@H](O[C@H]4[C@H](O)[C@@H](O)[C@@H](O[C@H]5[C@H](O)[C@@H](O)[C@@H](O[C@H]1[C@H](O)[C@H]2O)O[C@@H]5CO)O[C@@H]4CO)O[C@@H]3CO
- H2O (WATER; mnx:WATER), H2O, charge 0, SMILES [H]O[H]

The same reaction in each source database:
- KEGG: Cyclomaltodextrin + H2O <=> Maltodextrin

Names: cyclomaltodextrin dextrin-hydrolase (decyclizing); cyclomaltodextrinase
EC numbers: 3.2.1.54 (cyclomaltodextrinase)
Source identifiers: KEGG R03122
MetaNetX MNXR148022
